Possible Homo sapiens genes, matched automatically to the figure's text: LRP6, LRP5, CTNNB1, LDHA, PDHX, APC

Caption: Interactions between Aβ, WNT pathway and energy metabolism in AD. In AD, Aβ protein activates DKK-1, an inhibitor of WNT pathway. In absence of WNT ligands, cytosolic β-catenin is phosphorylated by GSK-3β. APC and Axin combine with GSK-3β and β-catenin to enhance the destruction process in the proteasome. β-catenin does not translocate to the nucleus et does not bind TCF/LEF co-transcription factor. WNT taget genes, such as cMyc, are not activated. Aβ protein accumulation decreases level of PI3K/Akt pathway and results in inactivation of HIF-1alpha. Downregulation of beta-catenin reduces the expression of PI3K/Akt signaling. HIF-1alpha inactivated does not stimulate Glut, HK, PKM2, LDH-A and PDK1. Inactivation of HIF-1alpha involves PKM2 non-translocation to the nucleus. PKM2 inhibits PEP cascade and the formation of pyruvate. PKM2 does not bind beta-catenin and does not induce cMyc-mediated expression of glycolytic enzymes (Glut, LDH-A, PDK1). Inhibition of Glut and HK involves glucose hypo-metabolism with decreased in glucose transport and phosphorylation rates. PDK1 does not inhibit PDH, which stimulates pyruvate entrance into mitochondria. Aβ toxicity is associated with mitochondrial-derived ROS (reactive oxygen species). GSK-3β phosphorylation activates hyperphosphorylation of Tau, which induces neurofibrillary tangles and neuroinflammation.
Paper: Riluzole: a therapeutic strategy in Alzheimer’s disease by targeting the WNT/β-catenin pathway. Alexandre Vallée, et al. Aging (Albany NY). 2020 Feb 15;12(3):3095-3113. PMC7041777, F3
Pathway figure: Interactions between AB, WNT pathway and energy metabolism in AD
